Kaolin
Homo sapiens, Comparative Toxicogenomics Database, MeSH D007616

Kaolin results in decreased activity of protein:
- F11 (PMID 6604052)

Kaolin results in increased activity of protein:
- F12 (PMID 6343536)

Effects on cell and tissue processes:
- Kaolin results in increased blood coagulation, in Plasma (PMID 33412251)
